L-alpha-aminoacyl-L-arginine(out) = L-alpha-aminoacyl-L-arginine(in)
Rhea reaction RHEA:79367

Participants:
- L-alpha-aminoacyl-L-arginine [L-aminoacyl-L-arginine(1+)] (outside): CHEBI:229968; formula C8H17N5O3R, charge 1; SMILES *[C@H]([NH3+])C(=O)N[C@@H](CCCNC(N)=[NH2+])C(=O)[O-]
- L-alpha-aminoacyl-L-arginine [L-aminoacyl-L-arginine(1+)] (inside): CHEBI:229968; formula C8H17N5O3R, charge 1; SMILES *[C@H]([NH3+])C(=O)N[C@@H](CCCNC(N)=[NH2+])C(=O)[O-]
Reaction SMILES (left to right): *[C@H]([NH3+])C(=O)N[C@@H](CCCNC(N)=[NH2+])C(=O)[O-]>>*[C@H]([NH3+])C(=O)N[C@@H](CCCNC(N)=[NH2+])C(=O)[O-]
Status: approved, transport across a membrane, chemically balanced.

Enzymes curated in Swiss-Prot (6 proteins, 6 organisms):
- Homo sapiens (Human): MFSD1, Lysosomal dipeptide transporter MFSD1 (Q9H3U5; experimental; PMID:38507452)
- Bos taurus (Bovine): MFSD1, Lysosomal dipeptide transporter MFSD1 (Q1JQC1; by similarity)
- Danio rerio (Zebrafish) (Brachydanio rerio): mfsd1, Lysosomal dipeptide transporter MFSD1 (Q32LQ6; by similarity)
- Gallus gallus (Chicken): MFSD1, Lysosomal dipeptide transporter MFSD1 (Q5ZIT9; by similarity)
- Mus musculus (Mouse): Mfsd1, Lysosomal dipeptide transporter MFSD1 (Q9DC37; by similarity)
- Pongo abelii (Sumatran orangutan) (Pongo pygmaeus abelii): MFSD1, Lysosomal dipeptide transporter MFSD1 (Q5R8G5; by similarity)

Literature: PMID:38507452
